cdh13 (ZFIN:ZDB-GENE-060503-286)
Organism: Danio rerio
Type: Gene Ontology causal activity model

Annotated activities:
- cdh13 acts causally upstream of or within apoptotic process involved in blood vessel morphogenesis [mutant phenotype: PMID 27834691]